Pathway figure: Proteins in catechins biosynthesis pathway in tea leaves were ubiquitinated under drought stress
Paper: Global Ubiquitome Profiling Revealed the Roles of Ubiquitinated Proteins in Metabolic Pathways of Tea Leaves in Responding to Drought Stress. Hui Xie, et al. Sci Rep. 2019;9:4286. PMC6414630, Figure 8
Text mining of the figure suggests these Homo sapiens genes: PTPRF, LYST

Caption: Proteins in catechins biosynthesis pathway in tea leaves were ubiquitinated under drought stress. The boldfaces indicate the specific expression Kub proteins under drought stress.
